The NRF2 signaling pathway by microRNAs (miRNAs) in cancers
NRF2 Regulation by Noncoding RNAs in Cancers: The Present Knowledge and the Way Forward. Federico Pio Fabrizio, et al. Cancers (Basel). 2020 Dec;12(12):3621. PMC7761714, Figure 2

Modulation of the NRF2 signaling pathway by microRNAs (miRNAs) in cancers. Representative scheme depicts miRNAs that directly or indirectly target NRF2 pathway, thus impacting on the expression of antioxidant response element (ARE) genes. The red lines indicate an inhibitory effect on NRF2, otherwise the green lines a stimulatory effect on NRF2. A group of miRNAs with NRF2 indirect interaction is indicated in the bottom box, whereas those which stimulate NRF2 direct interaction in the upper box. Abbreviations: CUL3, Cullin 3; KEAP1, Kelch-Like ECH-Associated Protein 1; NRF2, Nuclear factor erythroid 2-related factor 2; sMAF, avian musculo aponeurotic fibrosarcoma oncogene homolog; SIRT1/PGC-1α, SIRT1, Sirtuin 1/PGC-1α, Peroxisome proliferator-activated receptor gamma coactivator 1-alpha; PI3K, Phosphoinositide 3-kinase; HDAC2, Histone deacetylase 2; PRXL2A, Peroxiredoxin-like 2A; BACH1, bric-a-brac (BTB) and cap’n’collar (CNC) homology, basic leucine zipper transcription factor; NQO1, NAD(P)H Quinone Dehydrogenase 1; HO-1, Heme oxygenase-1; GSH, glutathione; GSR, Glutathionereductase; NO, nitric oxide; SOD, superoxide dismutase; GCLC, Glutamate-Cysteine Ligase Catalytic Subunit.

Possible Homo sapiens genes, matched automatically to the figure's text: CUL3, MIR601, MIR617, HDAC2, PRXL2A, BACH1, SIRT1, GSR, GCLC, MAF, KEAP1
